superpathway of L-threonine biosynthesis
GO-CAM causal activity model. Organism: Saccharomyces cerevisiae S288C.
Gene products: AAT1, AAT2, HOM2, HOM3, HOM6, THR1, THR4

Activities in causal order:
1. L-aspartate:2-oxoglutarate transaminase activity, enabled by AAT1 [GO_REF:0000123]
   oxaloacetate(2-) + L-glutamate(1-) => 2-oxoglutarate(2-) + L-aspartate(1-) [GO_REF:0000123]
   occurs in: cytosol [GO_REF:0000123]
   part of: L-homoserine biosynthetic process [GO_REF:0000123]
   provides input for step 3 (HOM3 aspartate kinase activity) [GO_REF:0000123]
2. L-aspartate:2-oxoglutarate transaminase activity, enabled by AAT2 [GO_REF:0000123]
   oxaloacetate(2-) + L-glutamate(1-) => L-aspartate(1-) + 2-oxoglutarate(2-) [GO_REF:0000123]
   occurs in: cytosol [GO_REF:0000123]
   part of: L-homoserine biosynthetic process [GO_REF:0000123]
   provides input for step 3 (HOM3 aspartate kinase activity) [GO_REF:0000123]
3. aspartate kinase activity, enabled by HOM3 [GO_REF:0000123]
   L-aspartate(1-) + ATP(4-) => ADP(3-) + 4-phosphonato-L-aspartic acid(2-) [GO_REF:0000123]
   occurs in: cytosol [GO_REF:0000123]
   part of: L-homoserine biosynthetic process [GO_REF:0000123]
   provides input for step 4 (HOM2 aspartate-semialdehyde dehydrogenase (NADP+) activity) [GO_REF:0000123]
4. aspartate-semialdehyde dehydrogenase (NADP+) activity, enabled by HOM2 [GO_REF:0000123]
   hydron + 4-phosphonato-L-aspartic acid(2-) + NADPH(4-) => hydrogenphosphate + L-aspartic acid 4-semialdehyde zwitterion + NADP(3-) [GO_REF:0000123]
   occurs in: cytosol [GO_REF:0000123]
   part of: L-homoserine biosynthetic process [GO_REF:0000123]
   provides input for step 5 (HOM6 homoserine dehydrogenase activity) [GO_REF:0000123]
5. homoserine dehydrogenase activity, enabled by HOM6 [GO_REF:0000123]
   NAD(P)H + hydron + L-aspartic acid 4-semialdehyde zwitterion => NAD(P)(+) + L-homoserine zwitterion [GO_REF:0000123]
   occurs in: cytosol [GO_REF:0000123]
   part of: L-homoserine biosynthetic process [GO_REF:0000123]
   provides input for step 6 (THR1 homoserine kinase activity) [GO_REF:0000123]
6. homoserine kinase activity, enabled by THR1 [GO_REF:0000123]
   ATP(4-) + L-homoserine zwitterion => hydron + ADP(3-) + O-phosphonato-L-homoserine(2-) [GO_REF:0000123]
   occurs in: cytosol [GO_REF:0000123]
   part of: L-homoserine biosynthetic process [GO_REF:0000123]
   provides input for step 7 (THR4 threonine synthase activity) [GO_REF:0000123]
7. threonine synthase activity, enabled by THR4 [GO_REF:0000123]
   water + O-phosphonato-L-homoserine(2-) => hydrogenphosphate + L-threonine zwitterion [GO_REF:0000123]
   occurs in: cytosol [GO_REF:0000123]
   part of: L-homoserine biosynthetic process [GO_REF:0000123]